Pathway figure: Jasmonic acid (JA)-mediated response pathway involves the degradation of two master transcriptional repressors, JAZ and JAV1
Paper: Double repression in jasmonate-mediated plant defense. Xiaohong Zhu, et al. Mol Cell. ;50(4):459-460. PMC3692006, F1

Caption: Jasmonic acid (JA)-mediated response pathway involves the degradation of two master transcriptional repressors, JAZ and JAV1. Necrotrophic pathogens, herbivorous insects and wounding induce the synthesis of JA, which binds to the F-box E3 ligase COI1 to promote interaction with and ubiquitination of JAZ and other JAZ family members. The ubiquitination causes the JAZs to be degraded by the 26S proteasome, thus releasing target transcription factors to activate defense and developmental responses. Part of the defense response is hypothesized to include the induction of an as yet unidentified ubiquitin E3 ligase that may interact with JAV1 to cause JAV1 to be ubiquitinated and degraded, thus de-repressing defense-specific transcription factors such as the WRKYs.
